Maple Syrup Urine Disease (SMP0000199, PW000064)

Organism: Homo sapiens
Category: Metabolite Pathway / Disease

Description:
Maple syrup urine disease, also called BCKD deficiency, is a rare inborn error of metabolism (IEM) and autosomal recessive disorder caused by a defective BCKDHA, BKCDHB or DBT gene. These genes code for a protein which is vital in the breakdown of amino acids, specifically the amino acids leucine, isoleucine and valine. This disorder is characterized by a large accumulation of these amino acids in the body. Symptoms of the disorder include a distinct maple syrup smell of the urine, vomiting, lethargy, abnormal movements and delayed development. Treatment includes long-term dietary management which aims to restrict the consumption of branched-chain amino acids. It is estimated that maple syrup urine disorder affects 1 in 185,000 infants globally. This number increases significantly when looking specifically at Old World Order Mennonites, where the prevalence is 1 in 380 infants.

Reactions:
1. Oxoglutaric acid + L-Leucine => Ketoleucine + L-Glutamic acid; enzyme: Branched-chain-amino-acid aminotransferase, cytosolic (BCAT1); EC 2.6.1.42; in Cytosol
2. 3-Hydroxyisovaleryl-CoA => Water + 3-Methylcrotonyl-CoA; enzyme: Enoyl-CoA hydratase, mitochondrial (ECHS1); EC 4.2.1.17; in Mitochondrion
3. Oxoglutaric acid + L-Valine => α-Ketoisovaleric acid + L-Glutamic acid; enzyme: Branched-chain-amino-acid aminotransferase, cytosolic (BCAT1); EC 2.6.1.42; in Cytosol
4. Oxoglutaric acid + L-Isoleucine => 3-Methyl-2-oxovaleric acid + L-Glutamic acid; enzyme: Branched-chain-amino-acid aminotransferase, cytosolic (BCAT1); EC 2.6.1.42; in Cytosol
5. Oxoglutaric acid + (S)-beta-Aminoisobutyric acid <=> L-Glutamic acid + (S)-Methylmalonic acid semialdehyde; enzyme: 4-aminobutyrate aminotransferase, mitochondrial (ABAT); in Mitochondrion
6. NAD + Water + (S)-Methylmalonic acid semialdehyde + Coenzyme A => Propionyl-CoA + Hydrogen carbonate + NADH; enzyme: Methylmalonate-semialdehyde dehydrogenase [acylating], mitochondrial (ALDH6A1); in Mitochondrion
7. Adenosine triphosphate + 3-Methylcrotonyl-CoA + Hydrogen carbonate => 3-Methylglutaconyl-CoA + Adenosine diphosphate; enzyme: Methylcrotonoyl-CoA carboxylase beta chain, mitochondrial (MCCC2), Methylcrotonoyl-CoA carboxylase subunit alpha, mitochondrial (MCCC1); EC 6.4.1.4; in Cytosol
8. Water + 3-Methylglutaconyl-CoA => 3-Hydroxy-3-methylglutaryl-CoA; enzyme: Methylglutaconyl-CoA hydratase, mitochondrial (AUH); EC 4.2.1.18; in Mitochondrion
9. 3-Hydroxy-3-methylglutaryl-CoA => Acetyl-CoA; enzyme: Hydroxymethylglutaryl-CoA lyase, mitochondrial (HMGCL); EC 4.1.3.4; in Mitochondrion
10. 2 Acetyl-CoA => Acetoacetyl-CoA + Coenzyme A; enzyme: Acetyl-CoA acetyltransferase, mitochondrial (ACAT1); EC 2.3.1.9; in Mitochondrion
11. Acetoacetyl-CoA + Water + Acetyl-CoA => Coenzyme A + 3-Hydroxy-3-methylglutaryl-CoA; enzyme: Hydroxymethylglutaryl-CoA synthase, mitochondrial (HMGCS2); EC 2.3.3.10; in Mitochondrion
12. 3-Hydroxy-3-methylglutaryl-CoA => Acetoacetic acid; enzyme: Hydroxymethylglutaryl-CoA lyase, mitochondrial (HMGCL); EC 4.1.3.4; in Mitochondrial Matrix
13. Adenosine triphosphate + Propionyl-CoA + Hydrogen carbonate => S-Methylmalonyl-CoA + Adenosine diphosphate + Phosphate; enzyme: Propionyl-CoA carboxylase beta chain, mitochondrial (PCCB), Propionyl-CoA carboxylase alpha chain, mitochondrial (PCCA); EC 6.4.1.3; in Mitochondrion
14. S-Methylmalonyl-CoA => R-Methylmalonyl-CoA; in Mitochondrion
15. R-Methylmalonyl-CoA => Succinyl-CoA; in Mitochondrion
16. Succinyl-CoA + Acetoacetic acid => Acetoacetyl-CoA + Succinic acid; enzyme: Succinyl-CoA:3-ketoacid coenzyme A transferase 1, mitochondrial (OXCT1); EC 2.8.3.5; in Mitochondrion
17. Water + (S)-Methylmalonic acid semialdehyde + Oxygen => Methylmalonic acid + Hydrogen peroxide; enzyme: Aldehyde oxidase (AOX1); in Mitochondrion
18. Methylmalonic acid => R-Methylmalonyl-CoA; in Mitochondrion
19. NAD + Water + (S)-Methylmalonic acid semialdehyde => Methylmalonic acid + NADH; enzyme: Aldehyde dehydrogenase, mitochondrial (ALDH2); EC 1.2.1.3; in Mitochondrion
20. 3-Methyl-2-oxovaleric acid + Thiamine pyrophosphate => Carbon dioxide + 2-Methyl-1-hydroxypropyl-ThPP; enzyme: 2-oxoisovalerate dehydrogenase (BCKDHB, BCKDHA); EC 1.2.4.4; in Mitochondrion
21. 2-Methyl-1-hydroxypropyl-ThPP => S-(2-Methylpropionyl)-dihydrolipoamide-E; in Mitochondrial Matrix
22. Coenzyme A + S-(2-Methylpropionyl)-dihydrolipoamide-E => Isobutyryl-CoA + Dihydrolipoamide; enzyme: Lipoamide acyltransferase component of branched-chain alpha-keto acid dehydrogenase complex, mitochondrial (DBT); EC 2.3.1.168; in Mitochondrion
23. Isobutyryl-CoA + electron-transfer flavoprotein => Reduced electron-transfer flavoprotein + Methacrylyl-CoA; enzyme: Short/branched chain specific acyl-CoA dehydrogenase, mitochondrial (ACADSB), Short-chain specific acyl-CoA dehydrogenase, mitochondrial (ACADS), Isobutyryl-CoA dehydrogenase, mitochondrial (ACAD8); EC 1.3.8.1; in Mitochondrion
24. Water + Methacrylyl-CoA => (S)-3-Hydroxyisobutyryl-CoA; enzyme: Enoyl-CoA hydratase, mitochondrial (ECHS1); EC 4.2.1.17; in Mitochondrion
25. Water + (S)-3-Hydroxyisobutyryl-CoA => Coenzyme A + (S)-3-Hydroxyisobutyric acid; enzyme: 3-hydroxyisobutyryl-CoA hydrolase, mitochondrial (HIBCH); EC 3.1.2.4; in Mitochondrion
26. NAD + (S)-3-Hydroxyisobutyric acid => (S)-Methylmalonic acid semialdehyde + Hydrogen Ion + NADH; enzyme: Enoyl-CoA hydratase, mitochondrial (ECHS1), 3-hydroxyisobutyrate dehydrogenase, mitochondrial (HIBADH); EC 1.1.1.31; in Mitochondrion
27. Isobutyryl-CoA + electron-transfer flavoprotein <=> Reduced electron-transfer flavoprotein + Methacrylyl-CoA; enzyme: Medium-chain specific acyl-CoA dehydrogenase, mitochondrial (ACADM); EC 1.3.8.7; in Mitochondrion
28. Dihydrolipoamide [Mitochondrion] + NAD [Mitochondrion] => Lipoamide [Mitochondrion] + NADH [Mitochondrial Matrix] + Hydrogen Ion [Mitochondrion]; enzyme: Dihydrolipoyl dehydrogenase E3 (DLD) in Mitochondrial Matrix; EC 1.8.1.4
29. Lipoamide => S-(2-Methylpropionyl)-dihydrolipoamide-E; enzyme: 2-oxoisovalerate dehydrogenase subunit beta, mitochondrial (BCKDHB), 2-oxoisovalerate dehydrogenase subunit alpha, mitochondrial (BCKDHA); EC 1.2.4.4; in Mitochondrial Matrix
30. Lipoamide + 2-Methyl-1-hydroxypropyl-ThPP => Thiamine pyrophosphate + S-(2-Methylbutanoyl)-dihydrolipoamide; enzyme: 2-oxoisovalerate dehydrogenase subunit beta, mitochondrial (BCKDHB), 2-oxoisovalerate dehydrogenase subunit alpha, mitochondrial (BCKDHA); EC 1.2.4.4; in Cytosol
31. Coenzyme A + S-(2-Methylbutanoyl)-dihydrolipoamide => 2-Methylbutyryl-CoA + Dihydrolipoamide; enzyme: Lipoamide acyltransferase component of branched-chain alpha-keto acid dehydrogenase complex, mitochondrial (DBT); EC 2.3.1.168; in Mitochondrion
32. 2-Methylbutyryl-CoA + electron-transfer flavoprotein => Tiglyl-CoA + Reduced electron-transfer flavoprotein; enzyme: Short/branched chain specific acyl-CoA dehydrogenase, mitochondrial (ACADSB), Short-chain specific acyl-CoA dehydrogenase, mitochondrial (ACADS); EC 1.3.8.1; in Mitochondrion
33. Water + Tiglyl-CoA => 2-Methyl-3-hydroxybutyryl-CoA; enzyme: Enoyl-CoA hydratase, mitochondrial (ECHS1); EC 4.2.1.17; in Mitochondrion
34. NAD + 2-Methyl-3-hydroxybutyryl-CoA <=> 2-Methylacetoacetyl-CoA + NADH; enzyme: 3-hydroxyacyl-CoA dehydrogenase type-2 (HSD17B10); in Mitochondrion
35. Coenzyme A + 2-Methylacetoacetyl-CoA => Propionyl-CoA + Acetyl-CoA; enzyme: 3-ketoacyl-CoA thiolase, mitochondrial (ACAA2); EC 2.3.1.16; in Mitochondrion
36. 2-Methylbutyryl-CoA + electron-transfer flavoprotein <=> Tiglyl-CoA + Reduced electron-transfer flavoprotein; enzyme: Medium-chain specific acyl-CoA dehydrogenase, mitochondrial (ACADM); EC 1.3.8.7; in Mitochondrion
37. α-Ketoisovaleric acid + Thiamine pyrophosphate => Carbon dioxide + 2-Methyl-1-hydroxypropyl-ThPP; enzyme: 2-oxoisovalerate dehydrogenase (BCKDHA, BCKDHB); EC 1.2.4.4; in Cytosol
38. Ketoleucine + Thiamine pyrophosphate => Carbon dioxide + 3-Methyl-1-hydroxybutyl-ThPP; enzyme: 2-oxoisovalerate dehydrogenase (BCKDHB, BCKDHA); EC 1.2.4.4; in Mitochondrion
39. 3-Methyl-1-hydroxybutyl-ThPP + 2-Methyl-1-hydroxypropyl-ThPP => Thiamine pyrophosphate; enzyme: 2-oxoisovalerate dehydrogenase subunit alpha, mitochondrial (BCKDHA), 2-oxoisovalerate dehydrogenase subunit beta, mitochondrial (BCKDHB); EC 1.2.4.4; in Mitochondrial Matrix
40. 3-Methyl-1-hydroxybutyl-ThPP + Lipoamide => S-(3-Methylbutanoyl)-dihydrolipoamide-E; enzyme: 2-oxoisovalerate dehydrogenase subunit alpha, mitochondrial (BCKDHA), 2-oxoisovalerate dehydrogenase subunit beta, mitochondrial (BCKDHB); EC 1.2.4.4; in Mitochondrial Matrix
41. S-(3-Methylbutanoyl)-dihydrolipoamide-E + Coenzyme A => Isovaleryl-CoA + Dihydrolipoamide; enzyme: Lipoamide acyltransferase component of branched-chain alpha-keto acid dehydrogenase complex, mitochondrial (DBT); EC 2.3.1.168; in Mitochondrion
42. electron-transfer flavoprotein + Isovaleryl-CoA => Reduced electron-transfer flavoprotein + 3-Methylcrotonyl-CoA; enzyme: Isovaleryl-CoA dehydrogenase, mitochondrial (IVD); EC 1.3.8.4; in Mitochondrion
43. electron-transfer flavoprotein + Isovaleryl-CoA <=> Reduced electron-transfer flavoprotein + 3-Methylcrotonyl-CoA; enzyme: Medium-chain specific acyl-CoA dehydrogenase, mitochondrial (ACADM); EC 1.3.8.7; in Mitochondrion

Linked pathways:
Pyrimidine Metabolism (SMP0000046) via (S)-beta-Aminoisobutyric acid; Citric Acid Cycle (SMP0000057) via Acetyl-CoA, Succinyl-CoA; Propanoate Metabolism (SMP0000016) via Propionyl-CoA

Proteins:
3-hydroxyisobutyrate dehydrogenase, mitochondrial (HIBADH, P31937); Enoyl-CoA hydratase, mitochondrial (ECHS1, P30084); Isovaleryl-CoA dehydrogenase, mitochondrial (IVD, P26440); Medium-chain specific acyl-CoA dehydrogenase, mitochondrial (ACADM, P11310); Short-chain specific acyl-CoA dehydrogenase, mitochondrial (ACADS, P16219); Aldehyde oxidase (AOX1, Q06278); 3-hydroxyacyl-CoA dehydrogenase type-2 (HSD17B10, Q99714); Short/branched chain specific acyl-CoA dehydrogenase, mitochondrial (ACADSB, P45954); Methylmalonate-semialdehyde dehydrogenase [acylating], mitochondrial (ALDH6A1, Q02252); Dihydrolipoyl dehydrogenase, mitochondrial (DLD, P09622); Aldehyde dehydrogenase, mitochondrial (ALDH2, P05091); Hydroxymethylglutaryl-CoA lyase, mitochondrial (HMGCL, P35914); Branched-chain-amino-acid aminotransferase, cytosolic (BCAT1, P54687); 2-oxoisovalerate dehydrogenase subunit alpha, mitochondrial (BCKDHA, P12694); 2-oxoisovalerate dehydrogenase subunit beta, mitochondrial (BCKDHB, P21953); 3-ketoacyl-CoA thiolase, mitochondrial (ACAA2, P42765); Hydroxymethylglutaryl-CoA synthase, mitochondrial (HMGCS2, P54868); Acetyl-CoA acetyltransferase, mitochondrial (ACAT1, P24752); Methylcrotonoyl-CoA carboxylase subunit alpha, mitochondrial (MCCC1, Q96RQ3); Methylcrotonoyl-CoA carboxylase beta chain, mitochondrial (MCCC2, Q9HCC0); 4-aminobutyrate aminotransferase, mitochondrial (ABAT, P80404); Propionyl-CoA carboxylase alpha chain, mitochondrial (PCCA, P05165); Propionyl-CoA carboxylase beta chain, mitochondrial (PCCB, P05166); Succinyl-CoA:3-ketoacid coenzyme A transferase 1, mitochondrial (OXCT1, P55809); 3-hydroxyisobutyryl-CoA hydrolase, mitochondrial (HIBCH, Q6NVY1); Isobutyryl-CoA dehydrogenase, mitochondrial (ACAD8, Q9UKU7); Methylglutaconyl-CoA hydratase, mitochondrial (AUH, Q13825); Lipoamide acyltransferase component of branched-chain alpha-keto acid dehydrogenase complex, mitochondrial (DBT, P11182)

Metabolites:
(S)-3-Hydroxyisobutyric acid; (S)-3-Hydroxyisobutyryl-CoA; (S)-Methylmalonic acid semialdehyde; (S)-beta-Aminoisobutyric acid; 2-Methyl-1-hydroxypropyl-ThPP; 2-Methyl-3-hydroxybutyryl-CoA; 2-Methylacetoacetyl-CoA; 2-Methylbutyryl-CoA; 3-Hydroxy-3-methylglutaryl-CoA; 3-Hydroxyisovaleryl-CoA; 3-Methyl-1-hydroxybutyl-ThPP; 3-Methyl-2-oxovaleric acid; 3-Methylcrotonyl-CoA; 3-Methylglutaconyl-CoA; Acetoacetic acid; Acetoacetyl-CoA; Acetyl-CoA; Adenosine diphosphate; Adenosine triphosphate; Carbon dioxide; Coenzyme A; Dihydrolipoamide; Hydrogen Ion; Hydrogen carbonate; Hydrogen peroxide; Isobutyryl-CoA; Isovaleryl-CoA; Ketoleucine; L-Glutamic acid; L-Isoleucine; L-Leucine; L-Valine; Lipoamide; Methacrylyl-CoA; Methylmalonic acid; NAD; NADH; Oxoglutaric acid; Oxygen; Phosphate; Propionyl-CoA; R-Methylmalonyl-CoA; Reduced electron-transfer flavoprotein; S-(2-Methylbutanoyl)-dihydrolipoamide; S-(2-Methylpropionyl)-dihydrolipoamide-E; S-(3-Methylbutanoyl)-dihydrolipoamide-E; S-Methylmalonyl-CoA; Succinic acid; Succinyl-CoA; Thiamine pyrophosphate; Tiglyl-CoA; Water; electron-transfer flavoprotein; α-Ketoisovaleric acid

References:
PMID 8037208, PMID 14742428, PMID 3980729, PMID 11509994, PMID 4029957, PMID 28919799, PMID 21104317, PMID 22326532, PMID 2365818, PMID 8651316, PMID 21844576, PMID 1420356